Relations of Homo sapiens VXN in Comparative Toxicogenomics Database, through Pathway Commons
This database curates links between chemicals and genes. Its gene-to-gene pairs are inferred by rule, often only because both genes are linked to the same chemical, so the cited papers may not show a direct effect.

VXN has its expression controlled by ESR2 [PMID 20404318]; TGFB1 [PMID 30165855].
VXN is affected by 17beta-estradiol [PMID 20404318, 30165855, 31614463]; N(alpha)-methyl-L-tryptophan [PMID 31054353]; Resveratrol [PMID 19167446]; acrylamide [PMID 32763439]; aflatoxin B1 [PMID 22100608]; benzo[a]pyrene [PMID 32234424]; cisplatin [PMID 27392435]; coumestrol [PMID 19167446]; entinostat [PMID 27188386]; lead(0) [PMID 28903495]; silicon dioxide [PMID 25895662]; valproic acid [PMID 23179753, 27188386].